Purine nucleoside salvage in Crithidia fasciculata

Class: Purine metabolism

Member: Inosine-uridine preferring nucleoside hydrolase, gene IUNH, UniProt Q27546, EC 3.2.2.2, 3.2.2.3
  inosine + H2O = hypoxanthine + D-ribose [RHEA:16657] PMID:1939115
  uridine + H2O = D-ribose + uracil [RHEA:15577] PMID:1939115
  Cofactors: Ca(2+)
  Evidence for the pathway: curator inference (PMID:1939115)
